4'-O-glucosyl-5-O-methylvisamminol
Homo sapiens, Comparative Toxicogenomics Database, MeSH C000596311

Effects on cell and tissue processes:
- 4'-O-glucosyl-5-O-methylvisamminol inhibits the reaction [[p-Methoxy-N-methylphenethylamine results in increased positive regulation of histamine secretion by mast cell] which results in increased secretion of Histamine], in Mast Cells, Cells, Cultured (PMID 31050150)
